UDP-N,N'-diacetylbacillosamine biosynthesis

Organisms with evidence: Neisseria gonorrhoeae MS11, Campylobacter jejuni, Bacillus cereus ATCC 14579, Pseudomonas aeruginosa
Source: MetaCyc
The source copy stores no step order; order and directions below are inferred from shared metabolites.

Steps:
1. UDP-N-acetyl-α-D-glucosamine => UDP-2-acetamido-2,6-dideoxy-α-D-xylo-hex-4-ulose + H2O (EC 4.2.1.135; RXN-13252)
   enzyme: UDP-N-acetylglucosamine C-6 dehydratase [Neisseria gonorrhoeae], encoded by pglD (A0A1D3EM50)
   enzyme: UDP-N-acetylglucosamine C-6 dehydratase [Campylobacter jejuni], encoded by pglF (Cj1120c); cofactors: NAD+
   enzyme: UDP-N-acetylglucosamine 4,6-dehydratase (configuration-retaining) [Bacillus cereus], encoded by BC_3750 (Q81A42); cofactors: NAD+
   enzyme: UDP-N-acetylglucosamine 4,6-dehydratase [Pseudomonas aeruginosa], encoded by wbpM (Q9KIC5); cofactors: NAD+; located in inner membrane (sensu Gram-negative Bacteria)
2. UDP-2-acetamido-2,6-dideoxy-α-D-xylo-hex-4-ulose + L-glutamate <=> UDP-N-acetylbacillosamine + 2-oxoglutarate (EC 2.6.1.34; RXN-12812)
   enzyme: UDP-4-amino-4,6-dideoxy-α-D-N-acetyl-D-glucosamine transaminase [Campylobacter jejuni], encoded by pglE (Cj1121c); cofactors: pyridoxal 5'-phosphate
   enzyme: UDP-4-amino-4,6-dideoxy-α-D-N-acetyl-D-glucosamine transaminase [Neisseria gonorrhoeae], encoded by pglC (A0A1D3HQE0)
3. UDP-N-acetylbacillosamine + acetyl-CoA => UDP-N,N'-diacetylbacillosamine + coenzyme A + H+ (EC 2.3.1.203; RXN-13253)
   enzyme: UDP-4-amino-4,6-dideoxy-α-D-N-acetyl-D-glucosamine N-acetyltransferase [Campylobacter jejuni], encoded by pglD (Cj1123c)
   enzyme: UDP-4-amino-4,6-dideoxy-α-D-N-acetyl-D-glucosamine N-acetyltransferase [Neisseria gonorrhoeae], encoded by pglB (A0A1D3IYA7)

Genes (7): pglD, pglF, BC_3750, wbpM, pglE, pglC, pglB

Identifier: PWY-7028
Synonyms: UDP-N; N'-diacetylbacillosamine biosynthesis
Pathway class: UDP-sugar Biosynthesis
Expected taxonomic range: Bacteria
Key reactions: UDP-4-amino-4,6-dideoxy-alpha-D-N-acetyl-D-glucosamine transaminase; UDP-N-acetylglucosamine C-6 dehydratase; UDP-4-amino-4,6-dideoxy-alpha-D-N-acetyl-D-glucosamine N-acetyltransferase
